An enzyme

[Reaction]
(1) a 2-[(omega-methylsulfanyl)alkyl]malate = a 2-[(omega-methylsulfanyl)alkyl]maleate + H2O
(2) a 3-[(omega-methylsulfanyl)alkyl]malate = a 2-[(omega-methylsulfanyl)alkyl]maleate + H2O

[Reactions in KEGG]
2-(2'-Methylthio)ethylmalic acid <=> 3-(2'-Methylthio)ethylmalic acid (R08620)
2-(3'-Methylthio)propylmalic acid <=> 3-(3'-Methylthio)propylmalic acid (R08624)
2-(4'-Methylthio)butylmalic acid <=> 3-(4'-Methylthio)butylmalic acid (R08628)
2-(5'-Methylthio)pentylmalic acid <=> 3-(5'-Methylthio)pentylmalic acid (R08634)
2-(6'-Methylthio)hexylmalic acid <=> 3-(6'-Methylthio)hexylmalic acid (R08641)
2-(7'-Methylthio)heptylmalic acid <=> 3-(7'-Methylthio)heptylmalic acid (R08645)

[Substrates]
2-[(omega-methylsulfanyl)alkyl]malate; 3-[(omega-methylsulfanyl)alkyl]malate

[Products]
2-[(omega-methylsulfanyl)alkyl]maleate; H2O

[Pathways]
Glucosinolate biosynthesis (map00966)
Biosynthesis of secondary metabolites (map01110)

Name of this enzyme: 2-(omega-methylthio)alkylmalate dehydratase
EC 4.2.1.170
Class: Lyases > Carbon-oxygen lyases > Hydro-lyases
Systematic name: 2-[(omega-methylsulfanyl)alkyl]malate hydro-lyase (2-[(omega-methylsulfanyl)alkyl]maleate-forming)
Also called: IPMI (gene name); 2-[(omega-methylthio)alkyl]malate hydro-lyase (2-[(omega-methylthio)alkyl]maleate-forming)

[Comment]
The enzyme, characterized from the plant Arabidopsis thaliana, is involved in the L-methionine side-chain elongation pathway, forming substrates for the biosynthesis of aliphatic glucosinolates. By catalysing a dehydration of a 2-[(omega-methylsulfanyl)alkyl]maleate, followed by a hydration at a different position, the enzyme achieves the isomerization of its substrates. The enzyme is a heterodimer comprising a large and a small subunits. The large subunit can also bind to an alternative small subunit, forming EC 4.2.1.33, 3-isopropylmalate dehydratase, which participates in L-leucine biosynthesis.

[Orthologs]
3-isopropylmalate/methylthioalkylmalate dehydratase small subunit (MAM-IS, IPMI2, K21359): Arabidopsis IPMI2, IPMI1

[History]
EC 4.2.1.170 created 2016

[References]
Knill T et al. Arabidopsis thaliana encodes a bacterial-type heterodimeric isopropylmalate isomerase involved in both Leu biosynthesis and the Met chain elongation pathway  of glucosinolate formation. Plant Mol Biol 71:227-39 (2009) PMID:19597944
